# UDP-alpha-D-galactose:galactan beta-1,4-D-galactosyltransferase
KEGG reaction R00506

[Equation]
UDP-alpha-D-galactose + Galactan <=> Galactan + UDP

[Compounds]
* UDP (C00015, C9H14N2O12P2)
* UDP-alpha-D-galactose (C00052, C15H24N2O17P2)
* Galactan (C05796, (C12H20O11)n)

[Substrate-product pairs]
* UDP / UDP-alpha-D-galactose (RC00005)
* UDP-alpha-D-galactose / Galactan (RC02748)

[Pathways]
* Galactose metabolism (map00052)

[Enzymes]
* (EC 2.4.1.-)

[Comment]
* Same as: R06210
